Pathway figure: NINJ1‐mediated plasma membrane rupture in myocardial ischemia‐reperfusion injury
Paper: Ninjurin1 in cardiovascular and vascular biology: From molecular mechanisms to therapeutic opportunities. Muhammad Mamunur Rashid Mahib, et al. Clin Transl Med. 2026 Mar;16(3). PMC13093763, F5
Candidate Homo sapiens genes, from OCR of the figure and alias matching: NINJ1, RIPK1, RIPK3, GSDMD, MLKL, HMGB1, PC

Caption: NINJ1‐mediated plasma membrane rupture in myocardial ischemia‐reperfusion injury. (A) Timeline of ischemia‐reperfusion injury: During ischemia (minutes to hours), ATP depletion, acidosis, and calcium dysregulation initiate multiple cell death pathways. Upon reperfusion (minutes to days), reactive oxygen species (ROS) generation and mitochondrial dysfunction trigger NINJ1‐mediated plasma membrane rupture (PMR). (B) Cell death pathway convergence: Multiple lytic cell death pathways—pyroptosis (via inflammasome activation and gasdermin D pore formation), necroptosis (via RIPK1/3 and MLKL activation), and secondary apoptosis (following caspase activation and failed efferocytosis)—all converge on NINJ1 oligomerization as the final common pathway to execute plasma membrane rupture. (C) DAMP release from dying cardiomyocytes: NINJ1 oligomers assemble at the plasma membrane of dying cardiomyocytes, leading to membrane rupture and release of cardiac damage‐associated molecular patterns (DAMPs), including troponins, HMGB1, ATP, mitochondrial DNA (mtDNA), cardiolipin, and IL‐1α. (D) Inflammatory amplification cascade: Released DAMPs activate pattern recognition receptors, including Toll‐like receptors (TLRs) and inflammasomes, on immune cells and surviving cardiomyocytes, triggering inflammatory amplification. This leads to neutrophil recruitment with ROS production and NET formation, monocyte recruitment with pro‐inflammatory cytokine release, fibroblast activation with excessive extracellular matrix (ECM) deposition, and activation of surviving cardiomyocytes. These processes collectively drive infarct expansion and adverse cardiac remodeling, ultimately leading to heart failure. (E) Therapeutic targeting of NINJ1: NINJ1 inhibition represents a promising therapeutic strategy for limiting reperfusion injury. Approaches include monoclonal antibodies that block NINJ1 oligomerization, small molecules such as glycine that prevent membrane clustering, with optimal timing before or during percutaneous coronary intervention (PCI). Therapeutic benefits include reduced PMR, decreased DAMP release, attenuated inflammation, smaller infarct size, and preserved cardiac function. The flexible therapeutic window makes NINJ1 inhibition clinically feasible for the treatment of acute myocardial infarction
